Membrane Lipid Metabolism in an organism that the file does not name
Subsystem of Published model iCR744, a genome-scale metabolic model of an organism that the file does not name. It holds 41 reactions and 33 genes.
The model file names no subsystems; reactions are grouped by the subsystem or pathway that their identifiers have in BiGG, VMH, KEGG or MetaCyc, so a group may be only a fragment of its pathway.

1. acetyl-CoA C-acyltransferase (3-Oxoadipyl-CoA)
   coa + oxadpcoa <-> accoa + succoa  (cytoplasm)
   Genes: Rfer_0226 or Rfer_2753 or Rfer_1034

2. acetyl-CoA C-acyltransferase (butanoyl-CoA), EC 2.3.1.16, 2.3.1.9
   accoa + btcoa <-> 3ohcoa + coa  (cytoplasm)
   Genes: Rfer_3516

3. 3-hydroxyacyl-CoA dehydrogenase (3-oxohexanoyl-CoA), EC 1.1.1.211, 1.1.1.35
   3ohcoa + h + nadh <-> 3hhcoa + nad  (cytoplasm)
   Genes: Rfer_3517

4. 3-hydroxyacyl-CoA dehydratase (3-hydroxyhexanoyl-CoA), EC 4.2.1.17, 4.2.1.74
   3hhcoa <-> h2o + hx2coa  (cytoplasm)
   Genes: Rfer_1007 or Rfer_0608 or Rfer_1573 or Rfer_3831 or Rfer_0995 or Rfer_2754 or Rfer_1890 or Rfer_1924 or Rfer_1010

5. acetyl-CoA C-acyltransferase (hexanoyl-CoA), EC 2.3.1.9
   accoa + hxcoa <-> 3oocoa + coa  (cytoplasm)
   Genes: Rfer_3516

6. 3-hydroxyacyl-CoA dehydrogenase (3-oxooctanoyl-CoA), EC 1.1.1.211, 1.1.1.35
   3oocoa + h + nadh <-> 3hocoa + nad  (cytoplasm)
   Genes: Rfer_3517

7. 3-hydroxyacyl-CoA dehydratase (3-hydroxyoctanoyl-CoA), EC 4.2.1.17, 4.2.1.74
   3hocoa <-> h2o + oc2coa  (cytoplasm)
   Genes: Rfer_1007 or Rfer_0608 or Rfer_1573 or Rfer_3831 or Rfer_0995 or Rfer_2754 or Rfer_1890 or Rfer_1924 or Rfer_1010

8. acetyl-CoA C-acyltransferase (octanoyl-CoA), EC 2.3.1.16, 2.3.1.9
   accoa + occoa <-> 3odcoa + coa  (cytoplasm)
   Genes: Rfer_3516

9. 3-hydroxyacyl-CoA dehydrogenase (3-oxodecanoyl-CoA), EC 1.1.1.211, 1.1.1.35
   3odcoa + h + nadh <-> 3hdcoa + nad  (cytoplasm)
   Genes: Rfer_3517

10. 3-hydroxyacyl-CoA dehydratase (3-hydroxydecanoyl-CoA), EC 4.2.1.17, 4.2.1.74
   3hdcoa <-> dc2coa + h2o  (cytoplasm)
   Genes: Rfer_1007 or Rfer_0608 or Rfer_1573 or Rfer_3831 or Rfer_0995 or Rfer_2754 or Rfer_1890 or Rfer_1924 or Rfer_1010

11. acetyl-CoA C-acyltransferase (decanoyl-CoA), EC 2.3.1.9
   accoa + dccoa <-> 3oddcoa + coa  (cytoplasm)
   Genes: Rfer_3516

12. 3-hydroxyacyl-CoA dehydrogenase (3-oxododecanoyl-CoA), EC 1.1.1.211, 1.1.1.35
   3oddcoa + h + nadh <-> 3hddcoa + nad  (cytoplasm)
   Genes: Rfer_3517

13. 3-hydroxyacyl-CoA dehydratase (3-hydroxydodecanoyl-CoA), EC 4.2.1.17, 4.2.1.74
   3hddcoa <-> h2o + trans-dd2coa  (cytoplasm)
   Genes: Rfer_1007 or Rfer_0608 or Rfer_1573 or Rfer_3831 or Rfer_0995 or Rfer_2754 or Rfer_1890 or Rfer_1924 or Rfer_1010

14. acetyl-CoA C-acyltransferase (dodecanoyl-CoA), EC 2.3.1.16, 2.3.1.9
   accoa + ddcoa <-> 3otdcoa + coa  (cytoplasm)
   Genes: Rfer_3516

15. 3-hydroxyacyl-CoA dehydrogenase (3-oxotetradecanoyl-CoA), EC 1.1.1.211, 1.1.1.35
   3otdcoa + h + nadh <-> 3htdcoa + nad  (cytoplasm)
   Genes: Rfer_3517

16. 3-hydroxyacyl-CoA dehydratase (3-hydroxytetradecanoyl-CoA), EC 4.2.1.17, 4.2.1.74
   3htdcoa <-> h2o + td2coa  (cytoplasm)
   Genes: Rfer_1007 or Rfer_0608 or Rfer_1573 or Rfer_3831 or Rfer_0995 or Rfer_2754 or Rfer_1890 or Rfer_1924 or Rfer_1010

17. acetyl-CoA C-acyltransferase (tetradecanoyl-CoA), EC 2.3.1.155, 2.3.1.16, 2.3.1.9
   accoa + tdcoa <-> 3ohdcoa + coa  (cytoplasm)
   Genes: Rfer_3516

18. 3-hydroxyacyl-CoA dehydrogenase (3-oxohexadecanoyl-CoA), EC 1.1.1.211, 1.1.1.35
   3ohdcoa + h + nadh <-> 3hhdcoa + nad  (cytoplasm)
   Genes: Rfer_3517

19. 3-hydroxyacyl-CoA dehydratase (3-hydroxyhexadecanoyl-CoA), EC 4.2.1.17, 4.2.1.74
   3hhdcoa <-> h2o + hdd2coa  (cytoplasm)
   Genes: Rfer_1007 or Rfer_0608 or Rfer_1573 or Rfer_3831 or Rfer_0995 or Rfer_2754 or Rfer_1890 or Rfer_1924 or Rfer_1010

20. acetyl-CoA C-acetyltransferase, EC 2.3.1.9
   2 accoa <-> aacoa + coa  (cytoplasm)
   Genes: Rfer_2561 or Rfer_3839

21. 3-hydroxyacyl-CoA dehydrogenase (acetoacetyl-CoA), EC 1.1.1.35
   aacoa + h + nadh <-> 3hbycoa + nad  (cytoplasm)
   Genes: Rfer_0224

22. 3-hydroxyacyl-CoA dehydratase (3-hydroxybutanoyl-CoA), EC 4.2.1.150, 4.2.1.17, 4.2.1.55
   3hbycoa <-> b2coa + h2o  (cytoplasm)
   Genes: Rfer_1007 or Rfer_0608 or Rfer_1573 or Rfer_3831 or Rfer_0995 or Rfer_2754 or Rfer_1890 or Rfer_1924 or Rfer_1010

23. acetyl-CoA carboxylase, EC 6.4.1.2
   accoa + atp + hco3 -> adp + h + malcoa + pi  (cytoplasm)
   Genes: Rfer_1351 and Rfer_3353 and Rfer_1786 and Rfer_3352

24. Malonyl-CoA-ACP transacylase, EC 2.3.1.-, 2.3.1.0, 2.3.1.39
   ACP + malcoa <-> coa + malACP  (cytoplasm)
   Genes: Rfer_1731

25. Fatty acid biosynthesis (n-C12:0)
   actACP + 14 h + 4 malACP + 10 nadph -> 4 ACP + 4 co2 + ddcaACP + 5 h2o + 10 nadp  (cytoplasm)
   Genes: Rfer_2127 or Rfer_1999 or Rfer_1732 or Rfer_1734

26. Acetyl-CoA ACP transacylase, EC 2.3.1.-, 2.3.1.179, 2.3.1.180
   ACP + accoa <-> acACP + coa  (cytoplasm)
   Genes: Rfer_1730

27. 3-hydroxy-myristoyl-ACP synthesis
   ddcaACP + 2 h + malACP + nadph -> 3htdACP + ACP + co2 + nadp  (cytoplasm)

28. Fatty acid biosynthesis (n-C14:0)
   actACP + 17 h + 5 malACP + 12 nadph -> 5 ACP + 5 co2 + 6 h2o + myrsACP + 12 nadp  (cytoplasm)
   Genes: Rfer_2127 or Rfer_1999 or Rfer_1732 or Rfer_1734

29. Phosphatidic acid synthase (Ecoli)
   glyc3p + 0.322 hdeACP + 0.208 myrsACP + 0.373 octeACP + 0.982 palmACP + 0.115 tdeACP -> 2 ACP + 0.02 pa_EC  (cytoplasm)

30. CDP-Diacylglycerol synthetase (Ecoli)
   ctp + h + 0.02 pa_EC <-> 0.02 cdpdag_EC + ppi  (cytoplasm)
   Genes: Rfer_1993

31. Phosphatidylglycerol synthase (Ecoli)
   0.02 cdpdag_EC + glyc3p <-> cmp + h + 0.02 pgp_EC  (cytoplasm)
   Genes: Rfer_2245

32. Phosphatidylglycerol phosphate phosphatase (Ecoli), EC 3.1.3.27
   h2o + 0.02 pgp_EC -> 0.02 pg_EC + pi  (cytoplasm)
   Genes: Rfer_0077

33. Cardiolipin Synthase (E.coli)
   0.04 pg_EC <-> 0.02 clpn_EC + glyc  (cytoplasm)
   Genes: Rfer_0078

34. Phosphatidylserine syntase (Ecoli)
   0.02 cdpdag_EC + ser-L <-> cmp + h + 0.02 ps_EC  (cytoplasm)
   Genes: Rfer_2496

35. Phosphatidylserine decarboxylase (Ecoli), EC 4.1.1.65
   h + 0.02 ps_EC -> co2 + 0.02 pe_EC  (cytoplasm)
   Genes: Rfer_0607

36. Fatty acid biosynthesis (n-C14:1)
   actACP + 16 h + 5 malACP + 11 nadph -> 5 ACP + 5 co2 + 6 h2o + 11 nadp + tdeACP  (cytoplasm)
   Genes: Rfer_1732 or Rfer_1734

37. Fatty acid biosynthesis (n-C16:0)
   actACP + 20 h + 6 malACP + 14 nadph -> 6 ACP + 6 co2 + 7 h2o + 14 nadp + palmACP  (cytoplasm)
   Genes: Rfer_2127 or Rfer_1999 or Rfer_1732 or Rfer_1734

38. Fatty acid biosynthesis (n-C16:1)
   actACP + 19 h + 6 malACP + 13 nadph -> 6 ACP + 6 co2 + 7 h2o + hdeACP + 13 nadp  (cytoplasm)
   Genes: Rfer_1732 or Rfer_1734

39. Fatty acid biosynthesis (n-C18:1)
   actACP + 22 h + 7 malACP + 15 nadph -> 7 ACP + 7 co2 + 8 h2o + 15 nadp + octeACP  (cytoplasm)
   Genes: Rfer_1732 or Rfer_1734

40. b-ketoacyl synthase, EC 2.3.1.180
   accoa + h + malACP -> actACP + co2 + coa  (cytoplasm)
   Genes: Rfer_1730

41. 3-hydroxyacyl-CoA dehydrogenase (2-Methylacetoacetyl-CoA), EC 1.1.1.35
   3hmbcoa + nad <-> 2maacoa + h + nadh  (cytoplasm)
   Genes: Rfer_3517